Pathway figure: Parkinson's disease: convergence on synaptic homeostasis
Paper: Parkinson's disease: convergence on synaptic homeostasis. Sandra‐Fausia Soukup, et al. EMBO J. 2018 Sep 14;37(18):e98960. PMC6138432, F3

Caption: Following vesicle fusion, Clathrin‐mediated endocytosis creates new vesicles from the plasma membrane or from the endosomal membrane. Dynamin 1 is pinching off the nascent Clathrin and protein‐coated vesicle. Endophilin A1 (EndoA) recruits the phosphatase Synaptojanin 1 (Synj1) that, together with Auxilin and Hsc70, mediates the uncoating of proteins (including Clathrin) from new vesicles. Local protein turnover occurs via the endo‐lysosomal pathway (in a Rab 35‐dependent manner) but also via different autophagic mechanisms (macroautophagy (selective—e.g. mitophagy—and non‐selective), microautophagy, chaperone‐mediated autophagy). E (endosome); L (lysosome). Synaptic proteins encoded by “PD genes”, and proteins encoded by genes, variation which causes risk of PD, are highlighted in yellow.
